# CblR - Halobacteriales

Organism: Halobacteriales
Source: RegPrecise 3
Regulator type: Transcription factor
Genomes: Halobacterium sp. NRC-1 (32 genes); Haloarcula marismortui ATCC 43049 (12 genes); Haloferax volcanii DS2 (13 genes); Natronomonas pharaonis DSM 2160 (27 genes); Haloquadratum walsbyi DSM 16790 (23 genes); Halorubrum lacusprofundi ATCC 49239 (24 genes); Halobacterium salinarum R1 (32 genes); Halomicrobium mukohataei DSM 12286 (31 genes); Halorhabdus utahensis DSM 12940 (13 genes); Haloterrigena turkmenica DSM 5511 (13 genes); Natrialba magadii ATCC 43099 (8 genes)
Most common sites: AATACAATCAAAATTGTTTT, AAATCAACCATAGTTGTAAT, TATGCAACCACAGTTGGGTT, TGATCAACTTAGATTGTACT, TCTACAAGTTTAGTTGGTAA, AATACAAATTCAGTTGTTCT

Regulated gene orthologs, most conserved first:
- cbiT (Cobalt-precorrin-6y C15-methyltransferase [decarboxylating] (EC 2.1.1.-)): 9 of 11 genomes (VNG1550G, rrnAC2998, HVO_B0062, NP1124A, HQ1834A, Hlac_3478, OE3207F, Hmuk_1874, Htur_0996)
- cbiL (Cobalt-precorrin-2 C20-methyltransferase (EC 2.1.1.130)): 9 of 11 genomes (VNG1551G, rrnAC3000, HVO_B0061, NP1122A, HQ1833A, Hlac_3477, OE3209F, Hmuk_1873, Htur_0995)
- cbiF (Cobalt-precorrin-4 C11-methyltransferase (EC 2.1.1.133)): 9 of 11 genomes (VNG1553G, rrnAC3001, HVO_B0060, NP1120A, HQ1832A, Hlac_3476, OE3212F, Hmuk_1872, Htur_0994)
- cbiG (Cobalamin biosynthesis protein CbiG): 8 of 11 genomes (VNG1554G, rrnAC3003, HVO_B0059, NP1118A, HQ1831A, Hlac_3475, OE3213F, Hmuk_1871)
- cbiH (Cobalt-precorrin-3b C17-methyltransferase): 8 of 11 genomes (VNG1555G, rrnAC3005, HVO_B0058, NP1116A, HQ3034A, Hlac_3474, OE3214F, Hmuk_1870)
- cobN (CobN component of cobalt chelatase involved in B12 biosynthesis): 8 of 11 genomes (VNG1566G, rrnAC3019, NP1092A, HQ2296A, Hlac_3461, OE3230F, Hmuk_1859, Htur_1005)
- cbiC (Cobalt-precorrin-8x methylmutase (EC 5.4.1.2)): 8 of 11 genomes (VNG1567G, rrnAC3020, NP1090A, HQ2297A, Hlac_3460, OE3237F, Hmuk_1858, Htur_1004)
- cbiJ (Cobalt-precorrin-6y C5-methyltransferase (EC 2.1.1.-)): 8 of 11 genomes (VNG1568G, rrnAC3021, NP1088A, HQ2298A, Hlac_3459, OE3238F, Hmuk_1857, Htur_1003)
- chlID (ChlI component of cobalt chelatase involved in B12 biosynthesis / ChlD component of cobalt chelatase involved in B12 biosynthesis): 8 of 11 genomes (VNG1565G, rrnAC3018, NP1094A, HQ2295A, Hlac_3462, OE3229R, Hmuk_1860, Htur_1006)
- VNG1558H (conserved cobalamin operon protein): 7 of 11 genomes (VNG1558H, HVO_B0056, NP1112A, HQ1830A, Hlac_3472, OE3219F, Hmuk_1868)
- VNG1559H (conserved cobalamin operon protein): 7 of 11 genomes (VNG1559H, HVO_B0055, NP1110A, HQ3032B, Hlac_3471, OE3218F, Hmuk_1867)
- cbiK (Sirohydrochlorin cobaltochelatase (EC 4.99.1.3) / Putative 2Fe-2S ferredoxin CbiW involved in B12 biosynthesis): 7 of 11 genomes (VNG1561Cm, HVO_B0054, NP1108A, HQ3032A, Hlac_3470, OE3221F, Hmuk_1866)
- VNG1562H (conserved cobalamin operon protein): 7 of 11 genomes (VNG1562H, HVO_B0053, NP1106A, HQ3031A, Hlac_3469, OE3224F, Hmuk_1865)
- btuC (Vitamin B12 ABC transporter, permease component BtuC): 7 of 11 genomes (NP3816A, HQ1627A, Hlac_0881, Hmuk_2792, Huta_2493, Htur_1831, Nmag_3606)
- btuD (Vitamin B12 ABC transporter, ATPase component BtuD): 7 of 11 genomes (NP3818A, HQ1626A, Hlac_0882, Hmuk_2793, Huta_2492, Htur_1832, Nmag_3607)
- btuF (Vitamin B12 ABC transporter, B12-binding component BtuF): 7 of 11 genomes (NP3814A, HQ1628A, Hlac_0880, Hmuk_2791, Huta_2494, Htur_1830, Nmag_1837)
- cbiD-II (B12 biosynthesis-related protein, possible CbiD equivalent): 6 of 11 genomes (VNG1570H, rrnAC3023, NP0734A, Hlac_3458, OE3239R, Hmuk_1856)
- cbtA (Predicted cobalt transporter CbtA): 6 of 11 genomes (rrnAC3015, HVO_B0064, NP1098A, Hlac_3464, Hmuk_1862, Htur_5161)
- cbtB (Cobalt transporter subunit CbtB, putative): 6 of 11 genomes (rrnAC3016, HVO_B0063, NP1096A, Hlac_3463, Hmuk_1861, Htur_5160)
- cbiA (Cobyrinic acid A,C-diamide synthase): 5 of 11 genomes (VNG1573G, NP0738A, HQ1829A, OE3243F, Nmag_3175)
- cbiX_2 (conserved cobalamin cluster protein CbiX 2 (probable ferredoxin-like iron-sulfur protein)): 5 of 11 genomes (HVO_B0065, NP1100A, Hlac_3465, Hmuk_1863, Htur_5162)
- nrdR (Ribonucleotide reductase transcriptional regulator NrdR): 5 of 11 genomes (NP6162A, Hlac_2946, Hmuk_3351, Huta_2339, Nmag_2658)
- cobT (Nicotinate-nucleotide--dimethylbenzimidazole phosphoribosyltransferase (EC 2.4.2.21)): 4 of 11 genomes (VNG1564H, NP0736A, OE3242F, Huta_2498)
- nrdA1 (Ribonucleotide reductase of class Ia (aerobic), alpha subunit (EC 1.17.4.1)): 4 of 11 genomes (VNG2384G, OE4346R, Huta_2338, Nmag_2657)
- nrdB1 (Ribonucleotide reductase of class Ia (aerobic), beta subunit (EC 1.17.4.1)): 4 of 11 genomes (VNG2383G, OE4345R, Huta_2337, Nmag_2656)
- btuR (Cob(I)alamin adenosyltransferase (EC 2.5.1.17)): 4 of 11 genomes (VNG1574G, OE3245F, Hmuk_0139, Huta_2501)
- cbiB (Adenosylcobinamide-phosphate synthase): 4 of 11 genomes (VNG1578H, OE3253F, Hmuk_0144, Huta_2495)
- cobS (Cobalamin synthase): 4 of 11 genomes (VNG1580H, OE3255F, Hmuk_0143, Huta_2496)
- cobY (Predicted adenosylcobinamide-phosphate guanylyltransferase CobY (EC 2.7.7.62)): 4 of 11 genomes (VNG1581C, OE3257F, Hmuk_0142, Huta_2497)
- cobD (L-threonine 3-O-phosphate decarboxylase (EC 4.1.1.81)): 4 of 11 genomes (VNG1582G, OE3259F, Hmuk_0141, Huta_2499)
- cbiZ (Adenosylcobinamide amidohydrolase (EC 3.5.1.90)): 4 of 11 genomes (VNG1583C, OE3261F, Hmuk_0140, Huta_2500)
- cbiM (Substrate-specific component CbiM of cobalt ECF transporter): 3 of 11 genomes (VNG1635G, HQ1835A, OE3319R)
- cbiN (Additional substrate-specific component CbiN of cobalt ECF transporter): 3 of 11 genomes (VNG1634G, HQ1836A, OE3318R)
- cbiQ (Transmembrane component CbiQ of energizing module of cobalt ECF transporter): 3 of 11 genomes (VNG1632G, HQ1837A, OE3317R)
- cbiO (ATPase component CbiO of energizing module of cobalt ECF transporter): 3 of 11 genomes (VNG1631G, HQ1838A, OE3315R)
- VNG1577C (conserved cobalamine operon protein, HAD family hydrolase): 3 of 11 genomes (VNG1577C, OE3249F, Hmuk_0145)
- nrdB2 (Ribonucleotide reductase of class Ia (aerobic), beta subunit (EC 1.17.4.1)): 3 of 11 genomes (NP6166A, Hlac_2945, Hmuk_3350)
- nrdA2 (Ribonucleotide reductase of class Ia (aerobic), alpha subunit (EC 1.17.4.1)): 3 of 11 genomes (NP6168A, Hlac_2944, Hmuk_3349)
- cbiP (Cobyric acid synthase): 2 of 11 genomes (VNG1576G, OE3246F)

Biological process: Cobalamin biosynthesis
